Organism: Homo sapiens

Ligands in cell-cell communication lists:
1. [this receptor] (Interleukin-13): listed by CellPhoneDB (via LIANA), LIANA consensus, OmniPath ligrecextra
2. IL4 (Interleukin-4): listed by CellPhoneDB (via LIANA), LIANA consensus, OmniPath ligrecextra

Receptor: IL13+IL13RA1+IL4R